Pathway figure: Epigenetic reprogramming of the innate anti-viral interferon response (IFN)
Paper: Mechanisms how innate immunity affects progression of allergic airway disease. Allan R Brasier. Expert Rev Respir Med. ;13(4):349-356. PMC6510479, F4
Candidate Homo sapiens genes, from OCR of the figure and alias matching: MYD88, RELA, EZH2, ZEB1, IRF1

Caption: Epigenetic reprogramming of the innate anti-viral interferon response (IFN). Relationship of chronic activation of the TLR pathway with suppression of the interferon response factor-1 (IRF1) and type III IFN (IFNL) pathway. Acute activation of TLR signaling results in dramatic upregulation of the IRF1 transcription factor resulting in high levels of IFNL expression in the epithelial state. Repetitive activation of TLR-NFκB/RelA signaling triggers expression of the core mesenchymal regulator, Zinc Finger E-Box Binding Homeobox 1 (ZEB1). ZEB1 recruits a silencing histone methyltransferase EZH2 to inhibit IRF1 gene expression, resulting in reduced IFNL expression in mesenchymal state produced in airway remodeling. TLR, toll like receptor; TRIF, TIR domain containing adaptor inducing IFNβ; Myd88, Myeloid Differentiation Primary Response 88.
